NMD3
Organism: Homo sapiens
Identifier: Q96D46
Protein name: 60S ribosomal export protein NMD3

Regulation collected from pathway and interaction resources:
Binding partners, no direction known: XPO1 [HINT, HPRD; PMID 12724356, 19339969]

Intercellular roles and location: intracellular